Bioretrosynthetic construction of a didanosine biosynthetic pathway
Bioretrosynthetic construction of a didanosine biosynthetic pathway. William R. Birmingham, et al. Nat Chem Biol. 2014 May;10(5):392-399. PMC4017637, F1

(a) The three enzyme metabolic pathway for inosine used as a model to construct a didanosine pathway. (b) Comparison of the forward and retro-evolution strategies of pathway construction. Enzymes evolved in the forward direction proceed in the order of biosynthesis (ribokinase, RK; phosphopentomutase, PPM; then purine nucleoside phosphorylase, PNP), requiring individual screening assays for each enzymatic step (gray boxes). Retro-evolution requires one screening assay for terminal enzyme activity (orange boxes) for evolution of each enzyme in the reverse order of biosynthesis (PNP, PPM then RK) in increasingly tandem assays.

Text mining of the figure suggests these Homo sapiens genes: PNP
